Ortholog: galactosylceramide sulfotransferase
KEGG ortholog K01019
Symbol: GAL3ST1
EC: 2.8.2.11

## Reactions catalysed
  3'-Phosphoadenylyl sulfate + Galactosylceramide <=> Adenosine 3',5'-bisphosphate + Sulfatide (R04017)
  3'-Phosphoadenylyl sulfate + Digalactosylceramide <=> Adenosine 3',5'-bisphosphate + Digalactosylceramide sulfate (R05105)
  3'-Phosphoadenylyl sulfate + Galactosyl-1-alkyl-2-acylglycerol <=> Adenosine 3',5'-bisphosphate + Seminolipid (R10805)
  3'-Phosphoadenylyl sulfate + Lactosylceramide <=> Adenosine 3',5'-bisphosphate + Lactosylceramide sulfate (R12960)

## Pathways
  Ether lipid metabolism (map00565)
  Sphingolipid metabolism (map00600)
  Metabolic pathways (map01100)

## Modules
  Sulfoglycolipids biosynthesis, ceramide/1-alkyl-2-acylglycerol => sulfatide/seminolipid (M00067)

## Functional classification
  KEGG Orthology (KO) > Brite Hierarchies > Protein families: metabolism > Glycosyltransferases
  Enzymes > 2. Transferases > 2.8  Transferring sulfur-containing groups > 2.8.2  Sulfotransferases > 2.8.2.11  galactosylceramide sulfotransferase
  Glycosyltransferases > Unclassified > Sulfotransferases

## Genes in model organisms
  Homo sapiens (human): GAL3ST1
  Mus musculus (house mouse): Gal3st1
  Rattus norvegicus (rat): Gal3st1
  Danio rerio (zebrafish): LOC101884228, gal3st1b, gal3st1a

## Cross-references
  GO: 0001733

## References
  Honke K et al. Purification and characterization of 3'-phosphoadenosine-5'-phosphosulfate:GalCer sulfotransferase from human renal cancer cells. J Biochem 119:421-7 (1996) PMID:8830034
  Honke K. Biosynthesis and biological function of sulfoglycolipids. Proc Jpn Acad Ser B Phys Biol Sci 89:129-38 (2013) doi:10.2183/pjab.89.129
